MNXR136263: isotetradecanoyl-Phosphatidylglycerophosphate phosphohydrolase

Reaction: Diisotetradecanoylphosphatidylglycerophosphate (MNXM11398) + H2O (WATER) = Diisotetradecanoylphosphatidylglycerol (MNXM5132) + phosphate (MNXM9)
Not balanced or not checked.
Compounds:
- Diisotetradecanoylphosphatidylglycerophosphate (MNXM11398; seedM:cpd15718)
- H2O (WATER; mnx:WATER), H2O, charge 0, SMILES [H]O[H]
- Diisotetradecanoylphosphatidylglycerol (MNXM5132; seedM:cpd15724)
- phosphate (MNXM9; chebi:43474), HO4P, charge -2, SMILES [H]OP(=O)([O-])[O-]
EC numbers: 3.1.3.27 (phosphatidylglycerophosphatase)

The same reaction in each source database:
- ModelSEED rxn10267 (isotetradecanoyl-Phosphatidylglycerophosphate phosphohydrolase): H2O + Diisotetradecanoylphosphatidylglycerophosphate = Phosphate + H+ + Diisotetradecanoylphosphatidylglycerol
